Relations of Homo sapiens FAM180B in Comparative Toxicogenomics Database, through Pathway Commons

FAM180B is affected by aristolochic acid A [PMID 33212167]; benzo[a]pyrene [PMID 27901495]; valproic acid [PMID 29154799].